Automatic matches of the figure's words to Mus musculus gene names (unchecked): Rad51, H3, Pcna

Caption: Model of histone deposition coupled to recombination-dependent replication. Upon fork arrest, HR factors promote D-loop formation which primes the restarted DNA synthesis and histone deposition. Histone deposition coupled to RDR allows JMs to be protected from disassembly by DNA helicases such as Rqh1. This fork-associated histone deposition pathway to stabilize recombination intermediates contributes to replication recovery and balances genome stability at site of replication stress.
Paper: Histone deposition promotes recombination-dependent replication at arrested forks. Julien Hardy, et al. PLoS Genet. 2019 Oct;15(10):e1008441. PMC6795475, F8
Pathway figure: Histone deposition promotes recombination-dependent replication at arrested forks
